STP3 (SGD:S000004367)
GO-CAM causal activity model. Organism: Saccharomyces cerevisiae S288C.

Annotated activities:
- STP3 has no recorded biological process [no data found: GO_REF:0000015]
- STP3 has sequence-specific DNA binding [high throughput direct assay: PMID 19111667]
- STP3 has zinc ion binding [automatically integrated combinatorial: PMID 30358795]
Other statements:
- STP3 (located in nucleus) [high throughput direct assay: PMID 14562095]